Caption: The effects of insulin on glucose uptake and insulin sensitivity presented here are discussed in detail in the text. PIP3 Phosphatidylinostitol Triphospate; PDK1/2 3-Phosphoinostitide-Dependent Kinase 1; GS Glycogen Synthase.
Paper: Alcohol Consumption Improves Insulin Signaling in the Myocardium. Nassrene Y. Elmadhun, et al. Surgery. ;154(2):320-327. PMC3748137, F5
Pathway figure: Alcohol Consumption Improves Insulin Signaling in the Myocardium
